# RSc1790 regulon

Organism: Ralstonia pickettii 12J
Source: RegPrecise 3
Regulator type: Transcription factor
Regulation mode: repressor
Size: 6 genes in 1 operons
Method: comparative genomics reconstruction; positions are relative to the first gene's start codon

Regulated operons:
Operon RSc1790-RSc1791-RSc1792-RSc1793-RSc1794-RSc1795
  Site: GCATGTAAACGTTTACACCT at -35 (score 6)
  RSc1790 (Rpic_1419): Predicted sugar utilization transcriptional regulator, LacI family
  RSc1791 (Rpic_1418): Predicted sugar ABC transporter, substrate-binding protein
  RSc1792 (Rpic_1417): Predicted sugar ABC transporter, permease protein 1
  RSc1793 (Rpic_1416): Predicted sugar ABC transporter, permease protein 2
  RSc1794 (Rpic_1415): Predicted sugar ABC transporter, ATP-binding protein
  RSc1795 (Rpic_1414): 3',5'-cyclic-nucleotide phosphodiesterase (EC 3.1.4.17)

Biological process: Sugar utilization
Regulator family: LacI
Regulog: RSc1790 - Ralstonia
